A compound

Properties:
- Formula: C18H24NO5
- Exact mass: 334.1654
- Mol weight: 334.39

Classification:
- Phytochemical compounds > Alkaloids > Alkaloids derived from tryptophan and anthranilic acid > Quinoline alkaloids

The compound described above: Veprisinium
KEGG compound C10745
Also called: Veprisinium salt

Cross-references:
- CAS: 79808-98-3
- PubChem: 12928
- KNApSAcK: C00002203
- NIKKAJI: J2.775.774J
